3-[(2,6-Dichlorobenzylidene)amino]-6H-dibenzo[b,d]pyran-6-one
KEGG compound C14949

[Properties]
* Formula: C20H11Cl2NO2
* Exact mass: 367.0167
* Mol weight: 368.2128

[Cross-references]
* PubChem: 17395947
* ChEBI: 79473
* NIKKAJI: J2.790.779B
